Data on one enzyme class from the literature (BRENDA)
Reaction: sulfoquinovose = 6-deoxy-6-sulfo-D-fructose

Denger, K.; Weiss, M.; Felux, A.; Schneider, A.; Mayer, C.; Spiteller, D.; Huhn, T.; Cook, A.; Schleheck, D. Sulphoglycolysis in Escherichia coli K-12 closes a gap in the biogeochemical sulphur cycle (2014), Nature, 507, 114-117.
Organisms: Escherichia coli
Natural substrates and products: sulfoquinovose -> 6-deoxy-6-sulfo-D-fructose

Kaznadzey, A.; Shelyakin, P.; Belousova, E.; Eremina, A.; Shvyreva, U.; Bykova, D.; Emelianenko, V.; Korosteleva, A.; Tutukina, M.; Gelfand, M.S. The genes of the sulphoquinovose catabolism in Escherichia coli are also associated with a previously unknown pathway of lactose degradation (2018), Sci. Rep., 8, 3177 .
Organisms: Escherichia coli, Escherichia coli BW25113
Function: physiological function (the Escherichia coli sulfoglycolysis gene cassette is associated with lactose degradation. Expression of genes coding for aldolase (yihT), isomerase (yihS), and kinase (yihV) is increased during growth on lactose) [Escherichia coli]
Expression: up-regulated (expression is induced by growth on galactose and lactose and on sulfoquinovose) [Escherichia coli]

Enzyme: EC 5.3.1.31: sulfoquinovose isomerase.
Class: Isomerases > Intramolecular oxidoreductases > Interconverting aldoses and ketoses, and related compounds
Synonyms: SQ isomerase, yihS
BRENDA pathways: sulfoquinovose degradation
MetaCyc pathways: sulfoquinovose degradation I; sulfoquinovose degradation III; sulfoquinovose degradation V; sulfoquinovose degradation VI
Denger 2014, Names used: SQ isomerase; yihS
Kaznadzey 2018, Names used: yihS [Escherichia coli]